Relations of Homo sapiens MAP2K6 in NCI Pathway Interaction Database, through Pathway Commons
These relations were computed from reaction records, so a cited paper may support only one of the underlying steps.

MAP2K6 has its phosphorylation controlled by MAP3K10 [PMID 8663074, 8974401, 9362518, 9564042, 9639556, 9774977 and 13 more].